XMP biosynthesis via salvage pathway in Cereibacter sphaeroides (strain ATCC 17025 / ATH 2.4.3) (Rhodobacter sphaeroides)

Class: Purine metabolism

Sub-pathway: XMP from xanthine
Step 1 of 1: Xanthine-guanine phosphoribosyltransferase, gene gpt (Rsph17025_1049), UniProt A4WRD6, EC 2.4.2.-, 2.4.2.22
  guanine + 5-phospho-alpha-D-ribose 1-diphosphate => GMP + diphosphate [RHEA:25424]
  xanthine + 5-phospho-alpha-D-ribose 1-diphosphate => XMP + diphosphate [RHEA:10800]
  hypoxanthine + 5-phospho-alpha-D-ribose 1-diphosphate => IMP + diphosphate [RHEA:17973]
  Cofactors: Mg(2+)
  Location: Cell inner membrane; Peripheral membrane protein
  Evidence for the pathway: by sequence model
